Organism: Homo sapiens
Source: TRRUST v2
Content: regulatory links found by sentence-based text mining and checked by hand

Repressed targets (1):
- ATF7 (activating transcription factor 7): PMID 16205117

Targets, direction not stated (1):
- CDKN1A (cyclin dependent kinase inhibitor 1A): PMID 17996705

Transcription factor: TAF4 (TATA-box binding protein associated factor 4)
